carboxyphosphate (cpd35987) in ModelSEED biochemistry

formula CO6P, charge -3, mass 139.989; SMILES O=C([O-])OP(=O)([O-])[O-]; InChIKey LQQCGEGRINLHDP-UHFFFAOYSA-K

MetaCyc CPD-18238; ChEBI 86994

Consumed in:
- NH3 + carboxyphosphate => Phosphate + H+ + Carbamate (rxn45686)
- ADP + H+ + carboxyphosphate => ATP + H2CO3 (rxn46690)